Pyrimidine Biosynthesis in Homo sapiens
Subsystem of Bordbar2011_TissueSpecific-Hepatocyte_MetabolicNetwork (BioModels MODEL1111070001), a genome-scale metabolic model of Homo sapiens. It holds 7 reactions and 6 genes.

1. carbamoyl-phosphate synthase (glutamine-hydrolysing) (CBPS), EC 6.3.5.5
   2 ATP + L-Glutamine + H2O + Bicarbonate -> 2 ADP + Carbamoyl phosphate + L-Glutamate + 2 H+ + Phosphate  (cytoplasm)
   Genes: NM_004341.3

2. aspartate carbamoyltransferase (reversible) (ASPCTr)
   L-Aspartate + Carbamoyl phosphate <-> N-Carbamoyl-L-aspartate + H+ + Phosphate  (cytoplasm)
   Genes: NM_004341.3

3. dihydroorotase (DHORTS), EC 3.5.2.3
   (S)-Dihydroorotate + H2O <-> N-Carbamoyl-L-aspartate + H+  (cytoplasm)
   Genes: NM_004341.3

4. CTP synthase (glutamine) (CTPS2), EC 6.3.4.2
   ATP + L-Glutamine + H2O + UTP -> ADP + CTP + L-Glutamate + 2 H+ + Phosphate  (cytoplasm)
   Genes: NM_175859.1 or NM_019857.3

5. orotidine-5'-phosphate decarboxylase (OMPDC), EC 4.1.1.23
   H+ + Orotidine 5'-phosphate -> CO2 + UMP  (cytoplasm)
   Genes: NM_000373.1

6. orotate phosphoribosyltransferase (ORPT), EC 2.4.2.10
   Orotidine 5'-phosphate + Diphosphate <-> Orotate + 5-Phospho-alpha-D-ribose 1-diphosphate  (cytoplasm)
   Genes: NM_000373.1

7. uridine kinase (ATP:Uridine) (URIK1), EC 2.7.1.213, 2.7.1.48
   ATP + Uridine -> ADP + H+ + UMP  (cytoplasm)
   Genes: NM_031432.1 or NM_012474.3